Candidate Homo sapiens genes, from OCR of the figure and alias matching: ADAMTS12, HMCN1, ADAMTS6, ADAMTS16, ADAMTS18, ADAMTS8

Caption: ADAMTS proteases modulate key pathways driving fibroblast plasticity and fibrogenesis. ADAMTS12 cleaves HMCN1, promoting fibroblast migration and activating pro-fibrotic JAK-STAT signaling. ADAMTS6 promotes fibroblast activation by degrading fibrillin and altering the mechanical properties of the ECM, which inactivates the Hippo pathway and enables nuclear translocation of YAP/TAZ to drive fibroblast activation. ADAMTS16 and ADAMTS18 regulate fibroblast adhesion and phosphorylation of FAK via proteolytic cleavage of fibronectin. ADAMTS8 inhibits PI3K-AKT pathway through its proteolytic activity on OPN. ECM: Extracellular matrix; FAK: Focal adhesion kinase; HMCN1: Hemicentin-1; JAK-STAT: Janus kinase-signal transducer and activator of transcription pathway; FN: Fibronectin; OPN: Osteopontin. The figure was prepared using BioRender (https://www.biorender.com/)
Paper: The ADAMTS family: from extracellular matrix proteases to orchestrators of fibrosis. Yang Yuan, et al. Cell Commun Signal. 2026;24(NA). PMC13005478, F8
Pathway figure: ADAMTS proteases modulate key pathways driving fibroblast plasticity and fibrogenesis
